Activated 115Rho GEF (Activated 115Rho GEF [plasma membrane])
Signalling relations curated in SPIKE. Organism: Homo sapiens.
Generated from Reactome Activated_115Rho_GEF__plasma_membrane_1

Complex with members: ARHGEF1, GNA12